Pathway: IMP biosynthesis via de novo pathway
Organism: Azorhizobium caulinodans (strain ATCC 43989 / DSM 5975 / JCM 20966 / LMG 6465 / NBRC 14845 / NCIMB 13405 / ORS 571)

Class: Purine metabolism

Sub-pathway: 5-amino-1-(5-phospho-D-ribosyl)imidazole from N(2)-formyl-N(1)-(5-phospho-D-ribosyl)glycinamide
Step 1 of 2: Phosphoribosylformylglycinamidine synthase subunit PurL, gene purL (AZC_2231), UniProt A8I8B0, EC 6.3.5.3
  N(2)-formyl-N(1)-(5-phospho-beta-D-ribosyl)glycinamide + L-glutamine + ATP + H2O = 2-formamido-N(1)-(5-O-phospho-beta-D-ribosyl)acetamidine + L-glutamate + ADP + phosphate + H(+) [RHEA:17129]
  Location: Cytoplasm
  Evidence for the pathway: by sequence model
